CENPC (centromere protein C)
Homo sapiens, PhosphoSitePlus regulatory sites

UniProt: Q03188

Modified sites with a known effect (1):
- T734 phosphorylation: KLVLPSNtPNVRRTK | function: molecular association, regulation; intracellular localization | process: cell cycle regulation | protein binding: CENPT (induced); CENPA (induced) | PMID 31676716
